Organism: Bacillus anthracis (strain A0248)

Sub-pathway: D-fructose 6-phosphate from N-acetylneuraminate
Step 5 of 5: Glucosamine-6-phosphate deaminase, gene nagB (BAA_4296), UniProt C3P761, EC 3.5.99.6
  alpha-D-glucosamine 6-phosphate + H2O = beta-D-fructose 6-phosphate + NH4(+) [RHEA:12172]
  Function: Catalyzes the reversible isomerization-deamination of glucosamine 6-phosphate (GlcN6P) to form fructose 6-phosphate (Fru6P) and ammonium ion.
  Evidence for the pathway: by sequence model

Pathway: N-acetylneuraminate degradation (amino-sugar metabolism) in Bacillus anthracis (strain A0248).
